Relations of Homo sapiens 7alpha,12alpha-dihydroxycholest-4-en-3-one in Recon X, through Pathway Commons
These relations were computed from reaction records, so a cited paper may support only one of the underlying steps.

7alpha,12alpha-dihydroxycholest-4-en-3-one is produced from 7alpha-hydroxycholest-4-en-3-one [PMID 1400444, 10051404].
7alpha,12alpha-dihydroxycholest-4-en-3-one is used to produce 7alpha,12alpha-dihydroxy-5beta-cholestan-3-one [PMID 7508385, 12543708].